Pathway figure: GSK3B inhibition inhibits microtubule dynamics
Paper: Microtubule-binding protein MAP1B regulates interstitial axon branching of cortical neurons via the tubulin tyrosination cycle. Jakub Ziak, et al. EMBO J. 2024 Apr;43(7). PMC10987652, F7
Candidate Homo sapiens genes, from OCR of the figure and alias matching: MAP1B, TTL, VASH1, SVBP, VASH2

Caption: The intracellular signaling pathway that regulates the formation of interstitial axon branches in cortical neurons. Our results suggest the following model: MAP1B functions as a brake on interstitial axon branching (left, red panel), which can be released following GSK3β-mediated phosphorylation (right, yellow panel). Subsequently, the ratio of tyrosinated/detyrosinated tubulin shifts towards the tyrosinated tubulin, promoting the formation of interstitial axon branches
